Reaction: D-glucose 1-epimerase
KEGG reaction R01602

## Equation
alpha-D-Glucose <=> beta-D-Glucose

## Compounds
- beta-D-Glucose (C00221, C6H12O6)
- alpha-D-Glucose (C00267, C6H12O6)

## Substrate-product pairs
- beta-D-Glucose / alpha-D-Glucose (RC00563)

## Pathways
- Glycolysis / Gluconeogenesis (map00010)
- Metabolic pathways (map01100)
- Biosynthesis of secondary metabolites (map01110)
- Microbial metabolism in diverse environments (map01120)

## Enzymes
- aldose 1-epimerase (EC 5.1.3.3)

## Orthologs
- aldose 1-epimerase (galM, GALM, K01785): human GALM; budding yeast GAL10; Arabidopsis AT3G01260, AT3G17940, AT3G47800, AT5G15140; E. coli galM, yihR

## Cross-references
- RHEA: 10267
